Regulon: FabT regulon
Organism: Streptococcus agalactiae 2603V/R
Source: RegPrecise 3
Regulator type: Transcription factor
Regulation mode: repressor
Size: 13 genes in 3 operons
Method: comparative genomics reconstruction; positions are relative to the first gene's start codon
Biological process: Fatty acid biosynthesis
Effector: Long-chain acyl-ACP
Regulator family: MarR
Regulator locus tag: SAG0343
Regulog: FabT - Streptococcaceae

Regulated operons:
- fabK-fabD-fabG-fabF-accB-fabZ-accC-accD-accA. Site: AGTTTGATTGTCAAATT at -37 (score 6.2). Genes: fabK (SAG0346): Enoyl-[acyl-carrier-protein] reductase [FMN] (EC 1.3.1.9); fabD (SAG0347): Malonyl CoA-acyl carrier protein transacylase (EC 2.3.1.39); fabG (SAG0348): 3-oxoacyl-[acyl-carrier protein] reductase (EC 1.1.1.100); fabF (SAG0349): 3-oxoacyl-[acyl-carrier-protein] synthase, KASII (EC 2.3.1.41); accB (SAG0350): Biotin carboxyl carrier protein of acetyl-CoA carboxylase (EC 6.4.1.2); fabZ (SAG0351): (3R)-hydroxymyristoyl-[acyl carrier protein] dehydratase (EC 4.2.1.-); accC (SAG0352): Biotin carboxylase of acetyl-CoA carboxylase (EC 6.3.4.14); accD (SAG0353): Acetyl-coenzyme A carboxyl transferase beta chain (EC 6.4.1.2); accA (SAG0354): Acetyl-coenzyme A carboxyl transferase alpha chain (EC 6.4.1.2).
- fabM. Site: AATTTGATAATCAAATT at -57 (score 6.1). Genes: fabM (SAG0342): enoyl-CoA hydratase.
- fabT-fabH-acpP. Sites: AGTTTGAAAATCAAATT at -97 (score 5.7); AATTTGATTATCAAAGT at -38 (score 6.3). Genes: fabT (SAG0343): Fatty acid biosynthesis transcriptional regulator FabT, MarR family; fabH (SAG0344): 3-oxoacyl-[acyl-carrier-protein] synthase, KASIII (EC 2.3.1.41); acpP (SAG0345): Acyl carrier protein.
